Pathway figure: His biosynthetic pathway
Paper: Isolation and Characterization of a Histidine Biosynthetic Gene  in Arabidopsis Encoding a Polypeptide with Two Separate Domains for  Phosphoribosyl-ATP Pyrophosphohydrolase and Phosphoribosyl-AMP  Cyclohydrolase. Ko Fujimori, et al. Plant Physiol. 1998 Sep;118(1):275-283. PMC34866, F1

Caption: His biosynthetic pathway. The pathway starts with PRPP and ATP as the initial substrates. Box, The reactions catalyzed by the HIS4 of S. cerevisiae and the hisIE of E. coli.
